Methane metabolism in Pseudomonas aeruginosa PAO1
Subsystem of Published model iMO1056, a genome-scale metabolic model of Pseudomonas aeruginosa PAO1. It holds 1 reaction and 3 genes.
The model file names no subsystems; reactions are grouped by the subsystem or pathway that their identifiers have in BiGG, VMH, KEGG or MetaCyc, so a group may be only a fragment of its pathway.

reaction | equation | compartment | EC | gene rule | PMID
formate dehydrogenase | Formate + NAD+ => CO2 + NADH | cytosol | 1.2.1.2 | fdnI [PA4810] and fdnH [PA4811] and fdnG [PA4812] | -